Analysis of complete genome sequence and major surface antigens of Neorickettsia helminthoeca, causative agent of salmon poisoning disease
Analysis of complete genome sequence and major surface antigens of Neorickettsia helminthoeca, causative agent of salmon poisoning disease. Mingqun Lin, et al. Microb Biotechnol. 2017 Jul;10(4):933-957. PMC5481527, Figure 5

Genes involved in peptidoglycan biosynthesis in selected members of the family Anaplasmataceae.Biosynthesis pathways of peptidoglycan for N. helminthoeca, N. risticii, N. sennetsu, E. chaffeensis, E. ruminantium, A. phagocytophilum, A. marginale and Wolbachia wMel endosymbiont of Drosophila melanogaster were downloaded from KEGG database (http://www.genome.jp) and analysed. N. helminthoeca, A. marginale and Wolbachia wMel encode nearly all genes for peptidoglycan biosynthesis pathways (blue arrows), except that A. marginale and Wolbachia wMel lacks genes for the biosynthesis of d‐Ala‐d‐Ala. In addition, all members in the family Anaplasmataceae encode terpenoid biosynthesis pathways like isopentenyl‐, farnesyl‐ and geranyl‐diphosphate; however, only Neorickettsia and Wolbachia spp. encode undecaprenyl diphosphate (Und‐PP) synthase (UppS) to produce Und‐PP. N. helminthoeca encodes two PGPases (NHE_RS00895 and NHE_RS01205) that might produce Und‐P from Und‐PP. Genes present in N. risticii and N. sennetsu, red arrows; A. phagocytophilum, black arrows; E. chaffeensis and E. ruminantium, grey arrow. Dashed green lines, genes absent in all bacteria analysed; dashed blue line, potential pathway present. Diagram was modified from KEGG pathways and Gillespie et al. (). Abbreviations: GlcN, d‐Glucosamine; GlcNAc, N‐Acetyl‐α‐d‐glucosamine; UDP‐NAM, UDP‐N‐acetylmuramate; Undecaprenyl‐PP (Und‐PP), di‐trans, poly‐cis‐undecaprenyl diphosphate; mDAP, meso‐2,6‐diaminopimelate; UDP‐NAM‐Tripeptide, UDP‐NAM‐l‐Ala‐d‐Glu‐mDAP; UDP‐NAM‐Pentapeptide, UDP‐NAM‐l‐Ala‐d‐Glu‐mDAP‐d‐Ala‐d‐Ala; Lipid I, Und‐PP‐NAM‐l‐Ala‐d‐Glu‐mDAP‐d‐Ala‐d‐Ala; Lipid II, Und‐PP‐NAM‐(GlcNAc)‐l‐Ala‐d‐Glu‐mDAP‐d‐Ala‐d‐Ala; DAT, d‐alanine transaminase; PGPase, phosphatidylglycerophosphatase.

Possible Homo sapiens genes, matched automatically to the figure's text: SLC6A3, TRIM54, CAVIN4
